T-box(Tyr) regulon
Clostridium beijerincki NCIMB 8052, RegPrecise 3

Biological process: Amino acid metabolism
Effector: Tyr-tRNA
Regulator family: RF00230
Regulog: T-box(Tyr) - Clostridiaceae
Regulator type: RNA regulatory element
Size: 1 genes in 1 operons
Method: comparative genomics reconstruction; positions are relative to the first gene's start codon

Regulated operons:
Operon tyrZ
  Element: TAAAAGCAATGAAAA... at -353 (score 100)
  tyrZ (Cbei_2416): Tyrosyl-tRNA synthetase (EC 6.1.1.1) ## cluster 2
